Reaction: 1,2-di-(9Z,12Z-octadecadienoyl)-sn-glycero-3-phosphocholine = 1-(9Z)-octadecenoyl-2-(9Z,12Z)-octadecadienoyl-sn-glycero-3-phosphocholine
Not balanced or not checked.
Compounds:
- 1,2-di-(9Z,12Z-octadecadienoyl)-sn-glycero-3-phosphocholine (MNXM6595; chebi:42027), C44H80NO8P, charge 0, SMILES CCCCC/C=C\C/C=C\CCCCCCCC(=O)OC[C@H](COP(=O)([O-])OCC[N+](C)(C)C)OC(=O)CCCCCCC/C=C\C/C=C\CCCCC
- 1-(9Z)-octadecenoyl-2-(9Z,12Z)-octadecadienoyl-sn-glycero-3-phosphocholine (MNXM7973; chebi:74670), C44H82NO8P, charge 0, SMILES CCCCC/C=C\C/C=C\CCCCCCCC(=O)O[C@H](COC(=O)CCCCCCC/C=C\CCCCCCCC)COP(=O)([O-])OCC[N+](C)(C)C

The same reaction in each source database:
- ModelSEED: 1-(9Z-octadecenoyl)-2-(9Z,12Z-octadecadienoyl)-sn-glycero-3-phosphocholine = 2 H+ + 1,2-(9Z,12Z-octadecadienoyl)-sn-glycero-3-phosphocholine

Names: RXN-8322.c; RXN-8322.r
EC numbers: 1.14.99.-
Source identifiers: ModelSEED rxn22850, ModelSEED rxn24811
MetaNetX MNXR176393
